Organism: Homo sapiens

Regulation collected from pathway and interaction resources:
1. RXRA (Retinoic acid receptor RXR-alpha) activates [this gene product] [BioGRID, Cui2007, DIP, HINT, HPRD, IntAct, Lit-BM-17, NetPath, SIGNOR, SPIKE, SignaLink3, Wang; PMID 12052862, 15171703, 31700049, 16769902, 21478865, 7760852, 10698945, 14521715, 15528208, 19345331, 25303530, 32974652, 7705655, 9121466, 9415406, 9582446, 10882070, 1310351, 15604093, 17641689, 21988832, 25241761, 1314167, 16224062, 12393611, 16713569, 10869350, 23331499]
2. RXRB (Retinoic acid receptor RXR-beta) activates [this gene product] [HINT, HPRD, HuRI, IntAct, Lit-BM-17, SIGNOR, SPIKE, SignaLink3, Wang; PMID 25303530, 26871637, 15604093, 16189514, 20211142, 21988832, 29892012, 31515488, 32296183, 1310351, 1310259, 16713569, 10721822, 18988627, 21071413, 23331499]
3. RXRG (Retinoic acid receptor RXR-gamma) activates [this gene product] [HINT, HPRD, HuRI, IntAct, Lit-BM-17, SPIKE, SignaLink3, Wang; PMID 25303530, 25910212, 15604093, 16189514, 20211142, 21516116, 21988832, 25416956, 29892012, 31515488, 32296183, 16713569, 10529278, 18988627, 21071413, 23331499]
4. CDK7 (Cyclin-dependent kinase 7) activates [this gene product] [HPRD, PhosphoNetworks, PhosphoPoint, PhosphoSite, REACH, SIGNOR, SPIKE, Sparser, Wang, iPTMnet, phosphoELM; PMID 15249124, 9230306, 11955452, 12054865, 15670742, 16769902, 19078967, 19917671, 21297158, 30532072, 33902658, 22135230, 23637584, 16713569]
5. NRIP1 (Nuclear receptor-interacting protein 1) activates [this gene product] [HINT, HPRD, IntAct, LMPID, Lit-BM-17, SPIKE, SignaLink3, Wang; PMID 10082574, 10531331, 12503607, 12549917, 17641689, 8887632, 16713569, 25416956, 11078741, 16990259, 9192902, 14581481, 12403842, 23331499]
6. NCOA2 (Nuclear receptor coactivator 2) activates [this gene product] [DIP, HINT, Lit-BM-17, SIGNOR, SPIKE, SignaLink3; PMID 20543827, 9430642, 12503607, 12612084, 21152046, 33647291, 9192892, 9920895, 16713569, 23331499]
7. [this gene product] ([this gene product]) acts on [this gene product] [HINT, NetPath, SPIKE; PMID 14521715, 20543827, 22642567, 27419624, 33647291, 12393611, 16081280]
8. ESR1 (Estrogen receptor) activates [this gene product] [HINT, HPRD, SPIKE, SignaLink3; PMID 17641689, 25303530, 9717844, 15831516, 23331499, 9841885]
9. NR0B2 (Nuclear receptor subfamily 0 group B member 2) activates [this gene product] [BioGRID, HINT, HPRD, Lit-BM-17, SPIKE, SignaLink3; PMID 8650544, 9773978, 16713569, 11368516, 23331499]
10. PRKCA (Protein kinase C alpha type) activates [this gene product] [HPRD, NCI-PID, PhosphoPoint, REACH, Wang; PMID 12000751, 10608897, 24838400, 8145770]
11. RPS6KA5 (Ribosomal protein S6 kinase alpha-5) acts on [this gene product] [PhosphoSite, REACH, RLIMS-P, Sparser, iPTMnet; PMID 23382200, 23637584, 27419624, 19078967]
12. TRIM24 (Transcription intermediary factor 1-alpha) acts on [this gene product] [HINT, HPRD, PhosphoPoint, SPIKE; PMID 12503607, 8598193, 9115274, 16713569]
13. MAPK1 (Mitogen-activated protein kinase 1) activates [this gene product] [HINT, NetworKIN, Wang; PMID 12048211, 25303530, 17570479]
14. MAPK8 (Mitogen-activated protein kinase 8) activates [this gene product] [InnateDB, NCI-PID, PhosphoSite, Wang, iPTMnet, phosphoELM; PMID 10383391, 21272161, 15657432]
15. PRKACA (cAMP-dependent protein kinase catalytic subunit alpha) inhibits (majority of sources) or activates [this gene product] [NCI-PID, PhosphoSite, SIGNOR, Wang, iPTMnet, phosphoELM; PMID 7476969, 20215566, 16769902]
16. AKT1 (RAC-alpha serine/threonine-protein kinase) inhibits (majority of sources) or activates [this gene product] [HINT, NCI-PID, PhosphoSite, SIGNOR, Wang, dbPTM, iPTMnet; PMID 16417524, 23693014]
17. CCNH+CDK7+MNAT1 complex activates [this gene product] [SPIKE; PMID 11955452, 20725631]
18. ESR2 (Estrogen receptor beta) activates [this gene product] [SignaLink3; PMID 23331499, 9841885]
19. PRKCG (Protein kinase C gamma type) activates [this gene product] [NCI-PID, Wang; PMID 10608897, 8145770]
20. THRA (Thyroid hormone receptor alpha) activates [this gene product] [SIGNOR, SignaLink3; PMID 15650024, 23331499]
21. ASXL1 (Polycomb group protein ASXL1) activates [this gene product] [SIGNOR; PMID 16606617]
22. CCNH (Cyclin-H) activates [this gene product] [DIP, Wang; PMID 16769902]
23. GTF2H1 (General transcription factor IIH subunit 1) activates [this gene product] [SIGNOR, Wang; PMID 11955452]
24. KMT2E (Histone reader KMT2E) activates [this gene product] [SIGNOR; PMID 21205756]
25. MAPK14 (Mitogen-activated protein kinase 14) activates [this gene product] [NetworKIN, Wang; PMID 17570479]
26. MNAT1 (CDK-activating kinase assembly factor MAT1) activates [this gene product] [RLIMS-P, Wang; PMID 16275922]
27. SUMO2 (Small ubiquitin-related modifier 2) activates [this gene product] [SPIKE; PMID 19041634]
28. Signalling regulators without a cited paper, each acts on [this gene product]: CAMK2G [iPTMnet]; MAP3K14 [PhosphoPoint]
29. Signalling regulators without a cited paper, each activates [this gene product]: GTF2H3, GTF2H4, MAPK3 [Wang]
30. ESR1 (Estrogen receptor) induces transcription of [this gene product] [DoRothEA-A, ENCODE-proximal, ExTRI, GEREDB, GOA, HTRIdb, KEGG, PAZAR, ReMap, RegNetwork, TRED, TRRUST, DoRothEA confidence A; PMID 10076999, 11038749, 15831516, 15870697, 18414489, 8300756, 8732679, 8912864, 9626663]
31. [this gene product] ([this gene product]) induces transcription of [this gene product] [ExTRI, KEGG, PAZAR, ReMap, RegNetwork, TRED, DoRothEA confidence A; PMID 11839811, 12079996, 1650576, 21949697, 24821728, 7585542, 7789618, 9626663]
32. SP1 (Transcription factor Sp1) induces transcription of [this gene product] [DoRothEA-A, ExTRI, HTRI, HTRIdb, ReMap, RegNetwork, TFactS, TRED, TRRD, TRRUST, DoRothEA confidence A; PMID 15831516, 16740727, 7585542, 9626663]
33. FOSB+JUN complex represses transcription of [this gene product] [ExTRI, TRRUST; PMID 1682056, 7790400, 9377582]
34. FOSB+JUNB complex represses transcription of [this gene product] [ExTRI, TRRUST; PMID 1682056, 7790400, 9377582]
35. FOSB+JUND complex represses transcription of [this gene product] [ExTRI, TRRUST; PMID 1682056, 7790400, 9377582]
36. FOSL1+JUN complex represses transcription of [this gene product] [ExTRI, TRRUST; PMID 1682056, 7790400, 9377582]
37. FOSL1+JUNB complex represses transcription of [this gene product] [ExTRI, TRRUST; PMID 1682056, 7790400, 9377582]
38. FOSL1+JUND complex represses transcription of [this gene product] [ExTRI, TRRUST; PMID 1682056, 7790400, 9377582]
39. FOSL2+JUN complex represses transcription of [this gene product] [ExTRI, TRRUST; PMID 1682056, 7790400, 9377582]
40. FOSL2+JUNB complex represses transcription of [this gene product] [ExTRI, TRRUST; PMID 1682056, 7790400, 9377582]
41. FOSL2+JUND complex represses transcription of [this gene product] [ExTRI, TRRUST; PMID 1682056, 7790400, 9377582]
42. FOS+JUN complex represses transcription of [this gene product] [ExTRI, TRRUST; PMID 1682056, 7790400, 9377582]
43. FOS+JUNB complex represses transcription of [this gene product] [ExTRI, TRRUST; PMID 1682056, 7790400, 9377582]
44. FOS+JUND complex represses transcription of [this gene product] [ExTRI, TRRUST; PMID 1682056, 7790400, 9377582]
45. JUN complex represses transcription of [this gene product] [ExTRI, TRRUST; PMID 1682056, 7790400, 9377582]
46. JUNB complex represses transcription of [this gene product] [ExTRI, TRRUST; PMID 1682056, 7790400, 9377582]
47. JUNB+JUND complex represses transcription of [this gene product] [ExTRI, TRRUST; PMID 1682056, 7790400, 9377582]
48. JUND complex represses transcription of [this gene product] [ExTRI, TRRUST; PMID 1682056, 7790400, 9377582]
49. JUN+JUNB complex represses transcription of [this gene product] [ExTRI, TRRUST; PMID 1682056, 7790400, 9377582]
50. JUN+JUND complex represses transcription of [this gene product] [ExTRI, TRRUST; PMID 1682056, 7790400, 9377582]
51. AR (Androgen receptor) induces transcription of [this gene product] [ExTRI, HOCOMOCO, HTRIdb, RegNetwork, TRED, DoRothEA confidence C; PMID 12069693, 20610535]
52. ASXL1 (Polycomb group protein ASXL1) induces transcription of [this gene product] [SIGNOR; PMID 16606617]
53. CRABP2 (Cellular retinoic acid-binding protein 2) induces transcription of [this gene product] [TRRUST; PMID 16166294]
54. CREBBP (Histone lysine acetyltransferase CREBBP) induces transcription of [this gene product] [TRRUST; PMID 21110951]
55. ESR2 (Estrogen receptor beta) induces transcription of [this gene product] [ExTRI, KEGG, RegNetwork, TRED, DoRothEA confidence A; PMID 10076999]
56. FOXP3 (Forkhead box protein P3) regulates transcription of [this gene product] [HTRIdb; PMID 20554955]
57. JUN (Transcription factor Jun) represses transcription of [this gene product] [TRRUST, DoRothEA confidence D; PMID 9377582]
58. KLF4 (Krueppel-like factor 4) represses transcription of [this gene product] [ReMap, TRRUST, DoRothEA confidence A; PMID 19531492]
59. MYC (Myc proto-oncogene protein) induces transcription of [this gene product] [DoRothEA-A, HTRI, HTRIdb, ReMap, RegNetwork, TRED, DoRothEA confidence A; PMID 12695333]
60. NCOA1 (Nuclear receptor coactivator 1) induces transcription of [this gene product] [SIGNOR; PMID 16606617]
61. Transcription factors without a cited paper, each regulates transcription of [this gene product]: STAT5B [ReMap, RegNetwork, TRED, DoRothEA confidence B]
62. hsa-miR-138-5p targets the mRNA of [this gene product] [miRTarBase; PMID 25680531, 33935126]
63. Small molecules without a cited paper, each acts on [this gene product]: 31703, 444795, 449171, 5743 [CancerDrugsDB]
64. Phosphorylation at Ser77 by CDK7 [KEA, PhosphoNetworks, PhosphoSite, REACH, SIGNOR, Sparser, phosphoELM; PMID 9230306, 11955452, 16769902, 22135230, 23637584]; CCNH [RLIMS-P, SIGNOR; PMID 11955452, 16275922, 9230306]; GTF2H2C+2 [RLIMS-P, SIGNOR; PMID 11955452, 16275922, 9230306]; GTF2H3 [RLIMS-P, SIGNOR; PMID 11955452, 16275922, 9230306]; GTF2H2 [RLIMS-P, SIGNOR; PMID 11955452, 16275922, 9230306]; ERCC3 [RLIMS-P, SIGNOR; PMID 11955452, 16275922, 9230306]; GTF2H5 [RLIMS-P, SIGNOR; PMID 11955452, 16275922, 9230306]; GTF2H1 [RLIMS-P, SIGNOR; PMID 11955452, 16275922, 9230306]; GTF2H4 [RLIMS-P, SIGNOR; PMID 11955452, 16275922, 9230306]; MNAT1 [RLIMS-P, SIGNOR; PMID 11955452, 16275922, 9230306]; ERCC2 [RLIMS-P, SIGNOR; PMID 11955452, 16275922, 9230306]
65. Phosphorylation at Ser96 by AKT1 [NCI-PID, PhosphoSite, SIGNOR, dbPTM; PMID 16417524]
66. Phosphorylation at Thr181 by MAPK8 [NCI-PID, PhosphoSite, phosphoELM; PMID 15657432]
67. Phosphorylation at Ser219 by PRKACA [PhosphoSite, SIGNOR; PMID 20215566]
68. Phosphorylation at Ser369 by PRKACA [KEA, NCI-PID, PhosphoSite, SIGNOR; PMID 7476969, 16769902, 20215566]; RPS6KA5 [PhosphoSite, REACH, RLIMS-P, Sparser; PMID 19078967]
69. Phosphorylation at Ser445 by MAPK8 [NCI-PID, PhosphoSite, phosphoELM; PMID 15657432]
70. Phosphorylation at Ser461 by MAPK8 [NCI-PID, PhosphoSite, phosphoELM; PMID 15657432]
71. Binding partners, no direction known: BAG1 [HPRD, Lit-BM-17, SPIKE; PMID 9642262, 16713569]; CARM1 [Cui2007, Wang]; CCN1 [KEGG]; CCNA2 [KEGG]; CCND3 [HPRD, Lit-BM-17, SPIKE; PMID 12482873, 16713569]; CLOCK [Lit-BM-17, SPIKE; PMID 11439184]; COPS2 [HPRD, MPPI, SPIKE; PMID 10207062, 16713569]; DUSP6 [KEGG]; EP300 [InnateDB, SPIKE, Wang; PMID 8616895, 8779723]; GADD45G [HPRD, SPIKE; PMID 10872826]; GATA2 [HPRD, SPIKE; PMID 15254248, 16713569]; IRX4 [HPRD, Lit-BM-17, SPIKE; PMID 11382777, 16713569]; ITGB1BP2 [HPRD, Lit-BM-17; PMID 15604093, 25036637]; JUP [KEGG]; KAT2B [HPRD, SPIKE, Wang; PMID 9445475, 14581481]; KDM5A [HPRD, SPIKE; PMID 11358960, 16713569]; MECR [HPRD, SPIKE; PMID 9795230]; MED1 [HINT, HPRD, IntAct, Lit-BM-17, SPIKE; PMID 10760302, 17641689, 21478865, 25303530, 9653119, 16713569]; MED25 [HPRD, Lit-BM-17, SPIKE; PMID 17641689]; NCOA1 [DIP, HINT, HPRD, IntAct, LMPID, Lit-BM-17, SPIKE; PMID 20543827, 10082574, 10454579, 10760302, 16456540, 16606617, 17363140, 17641689, 20338915, 21478865, 22642567, 23975195, 33647291, 9121466, 9192892, 12138096, 12665583, 11078741, 9192902, 9482670, 17475621, 16713569, 8754792]; NCOA3 [HINT, HPRD, Lit-BM-17, SPIKE, Wang; PMID 12665583, 16456540, 17475621, 20413580, 25303530, 9192892, 9346901, 15604093, 19144644, 16713569]; NCOA6 [HINT, HPRD, Lit-BM-17, SPIKE; PMID 10567404, 10823961, 10866662, 11158331, 16713569]; NCOR1 [DIP, HINT, HPRD, IntAct, LMPID, Lit-BM-17, SPIKE; PMID 20543827, 10336495, 10882117, 15336696, 16606617, 25303530, 7566114, 9121466, 9486655, 9531570, 15604093, 21988832, 19913032, 16469706, 18978041, 16713569]; NCOR2 [BioGRID, DIP, HINT, HPRD, IntAct, Lit-BM-17, SPIKE, Wang; PMID 11929748, 20543827, 10082574, 16219912, 17475621, 25303530, 7566127, 9256429, 9380707, 9415406, 15604093, 16713569]; NKX2-1 [HPRD, MPPI, SPIKE; PMID 10617585, 11274148, 16713569]; NPAS2 [HPRD, Lit-BM-17, SPIKE; PMID 11439184]; NR1H3 [HPRD, SPIKE; PMID 10022764, 16713569]; NR2E3 [HPRD, SPIKE; PMID 10611353, 16713569]; NRBF2 [HPRD, SPIKE; PMID 10786636, 16713569]; NSD1 [HPRD, SPIKE; PMID 9628876, 16713569]
72. Binding partners, no direction known: PARP1 [HINT, HPRD; PMID 15808511, 25303530]; PML [BioGRID, HPRD, SPIKE; PMID 11050004, 12935927, 1311253, 10610177, 16713569]; PNRC2 [HPRD, SPIKE; PMID 11574675, 16713569]; POU2F1 [HPRD, SPIKE; PMID 10480874]; PSMC5 [HINT, Lit-BM-17; PMID 12503607, 8598193, 8603043, 19144644]; RIF1 [SPIKE; PMID 17455211]; SNW1 [HINT, HPRD, Lit-BM-17; PMID 19934264, 9632709]; SP1 [HINT, HPRD, MPPI, SPIKE; PMID 10361124, 19401466, 16713569]; SPEN [HPRD, SPIKE; PMID 11331609, 16713569]; SRC [HINT, InnateDB, Lit-BM-17; PMID 10454579, 12612084, 15249124, 17363140, 17641689, 20338915]; STAT5B [HPRD, SPIKE; PMID 11929748, 16713569]; TADA3 [HINT, HPRD, Lit-BM-17, SPIKE; PMID 12235159, 20413580, 16713569]; TRIP4 [HPRD, SPIKE; PMID 10454579, 16713569]; UBE3A [DIP, HINT, HPRD, Lit-BM-17, SPIKE; PMID 9891052, 33995501, 16713569]; ZBTB16 [HPRD, Lit-BM-17, SPIKE; PMID 14521715, 16713569]

Intercellular roles and location: intracellular, receptor
SIGNOR pathways: Acute Myeloid Leukemia; Oxytocin signaling; Retinoic acid Signaling
NetPath pathways: Follicle-stimulating hormone (FSH); Interleukin-3 (IL-3)
SignaLink pathways: Nuclear hormone receptor

Target: RARA
Identifier: P10276
Protein name: Retinoic acid receptor alpha